Organism: Homo sapiens

Steps in order:

(1) Cleavage
Reaction: proNotch {cleavage site} → Notch {form 1}
Compartment: Golgi trans face
Catalysed by: Furin
Where:
  proNotch: any of NOTCH1, NOTCH4, NOTCH2, NOTCH3
  Notch {form 1} = complex of NTM, NECD
  NTM: any of NOTCH1, NOTCH4, NOTCH2, NOTCH3
  NECD: any of NOTCH1, NOTCH4, NOTCH2, NOTCH3
  Furin: any of FURIN
References, PMID: 9653148, 14973298, 12651094, 10221902, 12049766, 9244302, 15288257
Next: step 2

(2) Translocation
Reaction: Notch {form 1} [Golgi trans face] → Notch {form 1} [plasma membrane (integral to plasma membrane)]
References, PMID: 10221902, 14986688, 15288257

Participating genes (5): FURIN, NOTCH1, NOTCH2, NOTCH3, NOTCH4

Name of the pathway: Notch secretory pathway ( Notch signaling pathway Diagram )
INOH (Pathway Commons 12) P161

References, PMID: 15288257